Pathway figure: Extracellular Vesicles and DAMPs in Cancer: A Mini-Review
Paper: Extracellular Vesicles and DAMPs in Cancer: A Mini-Review. Nadiah Abu, et al. Front Immunol. 2021;12:740548. PMC8554306, F1

Caption: Schematic representation of how DAMP-containing EVs operate upon cellular stress. The localization of DAMPs can be internally or on the surface of EVs. Upon contact with target cells, the TLR pathway may be activated by DAMPs via the surface or endosomal route and subsequently trigger inflammation.
